Primary pathway for alcohol metabolism in the hepatocytes
Mitochondrial dysfunction in nonalcoholic fatty liver disease and alcohol related liver disease. Pankaj Prasun, et al. Transl Gastroenterol Hepatol. 2021;6:4. PMC7792990, F3

Primary pathway for alcohol metabolism in the hepatocytes. ADH, alcohol dehydrogenase; ALDH2, aldehyde dehydrogenase 2.
